Reaction catalysed:
- D-glyceraldehyde 3-phosphate = dihydroxyacetone phosphate
Rhea reactions: D-glyceraldehyde 3-phosphate = dihydroxyacetone phosphate (RHEA:18585)
Pathways recorded on its proteins:
- Carbohydrate degradation; glycolysis; D-glyceraldehyde 3-phosphate from glycerone phosphate (649)
- Carbohydrate biosynthesis; gluconeogenesis (648)
- Carbohydrate biosynthesis; Calvin cycle (4)
- Carbohydrate degradation; glycolysis; pyruvate from D-glyceraldehyde 3-phosphate (1)
- Polyol metabolism; glycerol degradation (1)

Swiss-Prot proteins (654 in 646 organisms):
- Acaryochloris marina (strain MBIC 11017): tpiA (B0CEX1)
- Acetivibrio thermocellus (strain ATCC 27405 / DSM 1237 / JCM 9322 / NBRC 103400 / NCIMB 10682 / NRRL B-4536 / VPI 7372) (Clostridium thermocellum): tpiA (A3DBQ1)
- Acidiphilium cryptum (strain JF-5): tpiA (A5FXW5)
- Acidithiobacillus ferrooxidans (strain ATCC 23270 / DSM 14882 / CIP 104768 / NCIMB 8455) (Ferrobacillus ferrooxidans (strain ATCC 23270)): tpiA (B7J7U7)
- Acinetobacter baumannii (strain AB0057): tpiA (B7I3R5)
- Acinetobacter baumannii (strain AB307-0294): tpiA (B7H1F6)
- Acinetobacter baumannii (strain ACICU): tpiA (B2I2M3)
- Acinetobacter baumannii (strain ATCC 17978 / DSM 105126 / CIP 53.77 / LMG 1025 / NCDC KC755 / 5377): tpiA (A3M1K0)
- Acinetobacter baumannii (strain AYE): tpiA (B0VE65)
- Acinetobacter baumannii (strain SDF): tpiA (B0VLU6)
- Acinetobacter baylyi (strain ATCC 33305 / BD413 / ADP1): tpiA (Q6FF44)
- Actinobacillus pleuropneumoniae serotype 3 (strain JL03): tpiA (B0BTK6)
- Actinobacillus pleuropneumoniae serotype 5b (strain L20): tpiA (A3N3L9)
- Actinobacillus pleuropneumoniae serotype 7 (strain AP76): tpiA (B3H2Z6)
- Aedes togoi (Mosquito) (Ochlerotatus togoi): Tpi (P92119)
- Aeropyrum pernix (strain ATCC 700893 / DSM 11879 / JCM 9820 / NBRC 100138 / K1): tpiA (Q9YBR1)
- Afipia carboxidovorans (strain ATCC 49405 / DSM 1227 / KCTC 32145 / OM5) (Oligotropha carboxidovorans): tpiA (B6JFZ2)
- Agrobacterium fabrum (strain C58 / ATCC 33970) (Agrobacterium tumefaciens (strain C58)): tpiA (Q8UEY3)
- Albidiferax ferrireducens (strain ATCC BAA-621 / DSM 15236 / T118) (Rhodoferax ferrireducens): tpiA (Q21YC9)
- Alcanivorax borkumensis (strain ATCC 700651 / DSM 11573 / NCIMB 13689 / SK2): tpiA (Q0VSS5)
- Aliivibrio fischeri (strain ATCC 700601 / ES114) (Vibrio fischeri): tpiA (Q5E8E5)
- Aliivibrio fischeri (strain MJ11) (Vibrio fischeri): tpiA (B5FFY1)
- Aliivibrio salmonicida (strain LFI1238) (Vibrio salmonicida (strain LFI1238)): tpiA (B6EPI8)
- Alkalilimnicola ehrlichii (strain ATCC BAA-1101 / DSM 17681 / MLHE-1): tpiA (Q0A773)
- Alkaliphilus metalliredigens (strain QYMF): tpiA (A6TU32)
- Alkaliphilus oremlandii (strain OhILAs) (Clostridium oremlandii (strain OhILAs)): tpiA (A8MFY0)
- Amoebophilus asiaticus (strain 5a2): tpiA (B3ER35)
- Anopheles merus (Mosquito): Tpi (P91895)
- Anoxybacillus flavithermus (strain DSM 21510 / WK1): tpiA (B7GL26)
- Aquifex aeolicus (strain VF5): tpiA (O66686)
- Arabidopsis thaliana (Mouse-ear cress): TIM (Q9SKP6), CTIMC (P48491)
- Archaeoglobus fulgidus (strain ATCC 49558 / DSM 4304 / JCM 9628 / NBRC 100126 / VC-16): tpiA (O28965)
- Aspergillus nidulans (strain FGSC A4 / ATCC 38163 / CBS 112.46 / NRRL 194 / M139) (Emericella nidulans): tpiA (P04828)
- Aspergillus oryzae (strain ATCC 42149 / RIB 40) (Yellow koji mold): tpiA (Q9HGY8)
- Aster yellows witches'-broom phytoplasma (strain AYWB): tpiA (Q2NIS7)
- Azoarcus olearius: tpiA (A1K5A6)
- Azobacteroides pseudotrichonymphae genomovar. CFP2: tpiA (B6YRU5)
- Bacillus anthracis: tpiA (Q81X76)
- Bacillus cereus: tpiA (Q4MQ55)
- Bacillus cereus (strain AH187): tpiA (B7HW54)
- Bacillus cereus (strain AH820): tpiA (B7JFG5)
- Bacillus cereus (strain ATCC 10987 / NRS 248): tpiA (Q72XY3)
- Bacillus cereus (strain ATCC 14579 / DSM 31 / CCUG 7414 / JCM 2152 / NBRC 15305 / NCIMB 9373 / NCTC 2599 / NRRL B-3711): tpiA (P60180)
- Bacillus cereus (strain B4264): tpiA (B7HED4)
- Bacillus cereus (strain G9842): tpiA (B7IP22)
- Bacillus cereus (strain ZK / E33L): tpiA (Q631M0)
- Bacillus cytotoxicus (strain DSM 22905 / CIP 110041 / 391-98 / NVH 391-98): tpiA (A7GUR9)
- Bacillus licheniformis (strain ATCC 14580 / DSM 13 / JCM 2505 / CCUG 7422 / NBRC 12200 / NCIMB 9375 / NCTC 10341 / NRRL NRS-1264 / Gibson 46): tpiA (Q65EN0)
- Bacillus mycoides (strain KBAB4) (Bacillus weihenstephanensis): tpiA (A9VQ50)
- Bacillus pumilus (strain SAFR-032): tpiA (A8FHJ2)
- Bacillus subtilis (strain 168): tpiA (P27876)
- Bacillus thuringiensis subsp. konkukian (strain 97-27): tpiA (Q6HBF1)
- Bacillus velezensis (strain DSM 23117 / BGSC 10A6 / LMG 26770 / FZB42) (Bacillus amyloliquefaciens subsp. plantarum): tpiA (A7Z8Y3)
- Bacteroides fragilis (strain ATCC 25285 / DSM 2151 / CCUG 4856 / JCM 11019 / LMG 10263 / NCTC 9343 / Onslow / VPI 2553 / EN-2): tpiA (Q5L923)
- Bacteroides fragilis (strain YCH46): tpiA (Q64P83)
- Bacteroides thetaiotaomicron (strain ATCC 29148 / DSM 2079 / JCM 5827 / CCUG 10774 / NCTC 10582 / VPI-5482 / E50): tpiA (Q8A0U2)
- Bartonella bacilliformis (strain ATCC 35685 / KC583 / Herrer 020/F12,63): tpiA (A1US90)
- Bartonella henselae (strain ATCC 49882 / DSM 28221 / CCUG 30454 / Houston 1) (Rochalimaea henselae): tpiA (Q8L1Z5)
- Bartonella quintana (strain Toulouse) (Rochalimaea quintana): tpiA (Q6G029)
- Bartonella tribocorum (strain DSM 28219 / CCUG 45778 / CIP 105476 / IBS 506): tpiA (A9IS38)
- Baumannia cicadellinicola subsp. Homalodisca coagulata: tpiA (Q1LTT4)
- Bdellovibrio bacteriovorus (strain ATCC 15356 / DSM 50701 / NCIMB 9529 / HD100): tpiA (Q6MP18)
- Bifidobacterium adolescentis (strain ATCC 15703 / DSM 20083 / NCTC 11814 / E194a): tpiA (A1A1N2)
- Bifidobacterium longum (strain DJO10A): tpiA (B3DRW0)
- Bifidobacterium longum (strain NCC 2705): tpiA (Q8G6D5)
- Blochmanniella floridana: tpiA (Q7VRL0)
- Blochmanniella pennsylvanica (strain BPEN): tpiA (Q491Y3)
- Bombyx mori (Silk moth): Tpi (P82204)
- Bordetella bronchiseptica (strain ATCC BAA-588 / NCTC 13252 / RB50) (Alcaligenes bronchisepticus): tpiA (Q7WCQ5)
- Bordetella parapertussis (strain 12822 / ATCC BAA-587 / NCTC 13253): tpiA (Q7W575)
- Bordetella pertussis (strain Tohama I / ATCC BAA-589 / NCTC 13251): tpiA (Q7VZT5)
- Borrelia duttonii (strain Ly): tpiA (B5RKV4)
- Borrelia garinii subsp. bavariensis (strain ATCC BAA-2496 / DSM 23469 / PBi) (Borreliella bavariensis): tpiA (Q662V9)
- Borrelia hermsii (strain HS1 / DAH): tpiA (B2S1P0)
- Borrelia recurrentis (strain A1): tpiA (B5RQN4)
- Borreliella afzelii (strain PKo) (Borrelia afzelii): tpiA (Q0SPB0)
- Borreliella burgdorferi (strain ATCC 35210 / DSM 4680 / CIP 102532 / B31) (Borrelia burgdorferi): tpiA (Q59182)
- Borreliella burgdorferi (strain ZS7) (Borrelia burgdorferi): tpiA (B7J0Z1)
- Bos taurus (Bovine): TPI1 (Q5E956)
- Bradyrhizobium diazoefficiens (strain JCM 10833 / BCRC 13528 / IAM 13628 / NBRC 14792 / USDA 110): tpiA (Q89KU3)
- Bradyrhizobium sp. (strain BTAi1 / ATCC BAA-1182): tpiA (A5EK22)
- Bradyrhizobium sp. (strain ORS 278): tpiA (A4YVD3)
- Brucella abortus biovar 1 (strain 9-941): tpiA (Q57D01)
- Brucella melitensis biotype 1 (strain ATCC 23456 / CCUG 17765 / NCTC 10094 / 16M): tpiA (Q8YHF5)
- Brucella suis biovar 1 (strain 1330): tpiA (Q8G0F7)
- Buchnera aphidicola subsp. Acyrthosiphon pisum (strain APS) (Acyrthosiphon pisum symbiotic bacterium): tpiA (P57393)
- Buchnera aphidicola subsp. Baizongia pistaciae (strain Bp): tpiA (P59462)
- Buchnera aphidicola subsp. Cinara cedri (strain Cc): tpiA (Q057N9)
- Buchnera aphidicola subsp. Schizaphis graminum (strain Sg): tpiA (Q59179)
- Caenorhabditis elegans: tpi-1 (Q10657)
- Caldanaerobacter subterraneus subsp. tengcongensis (strain DSM 15242 / JCM 11007 / NBRC 100824 / MB4) (Thermoanaerobacter tengcongensis): tpiA (Q8R966)
- Caldivirga maquilingensis (strain ATCC 700844 / DSM 13496 / JCM 10307 / IC-167): tpiA (A8MCN3)
- Campylobacter concisus (strain 13826): tpiA (A7ZEZ4)
- Campylobacter curvus (strain 525.92): tpiA (A7GWT2)
- Campylobacter hominis (strain ATCC BAA-381 / DSM 21671 / CCUG 45161 / LMG 19568 / NCTC 13146 / CH001A): tpiA (A7I1G2)
- Campylobacter jejuni (strain RM1221): tpiA (Q5HT16)
- Campylobacter jejuni subsp. doylei (strain ATCC BAA-1458 / RM4099 / 269.97): tpiA (A7H5C4)
- Campylobacter jejuni subsp. jejuni serotype O:2 (strain ATCC 700819 / NCTC 11168): tpiA (Q9PMQ6)
- Candida albicans (strain SC5314 / ATCC MYA-2876) (Yeast): TPI1 (Q9P940)
- Candida glabrata (strain ATCC 2001 / BCRC 20586 / JCM 3761 / NBRC 0622 / NRRL Y-65 / CBS 138) (Yeast) (Nakaseomyces glabratus): TPI1 (Q6FRI3)
- Canis lupus familiaris (Dog) (Canis familiaris): TPI1 (P54714)
- Carboxydothermus hydrogenoformans (strain ATCC BAA-161 / DSM 6008 / Z-2901): tpiA (Q3AFD0)
- Caulobacter vibrioides (strain ATCC 19089 / CIP 103742 / CB 15) (Caulobacter crescentus): tpiA (Q9A733)
- Cenarchaeum symbiosum: tpiA (O74067)
- Cenarchaeum symbiosum (strain A): tpiA (O74044)
- Chelativorans sp. (strain BNC1): tpiA (Q11HU4)
- Chlamydia abortus (strain DSM 27085 / S26/3) (Chlamydophila abortus): tpiA (Q5L6H0)
- Chlamydia caviae (strain ATCC VR-813 / DSM 19441 / 03DC25 / GPIC) (Chlamydophila caviae): tpiA (Q823U7)
- Chlamydia felis (strain Fe/C-56) (Chlamydophila felis): tpiA (Q253S1)
- Chlamydia muridarum (strain MoPn / Nigg): tpiA (Q9PK66)
- Chlamydia pneumoniae (Chlamydophila pneumoniae): tpiA (Q9Z6J6)
- Chlamydia trachomatis serovar A (strain ATCC VR-571B / DSM 19440 / HAR-13): tpiA (Q3KM32)
- Chlamydia trachomatis serovar D (strain ATCC VR-885 / DSM 19411 / UW-3/Cx): tpiA (O84332)
- Chlamydia trachomatis serovar L2 (strain ATCC VR-902B / DSM 19102 / 434/Bu): tpiA (B0B7P5)
- Chlamydia trachomatis serovar L2b (strain UCH-1/proctitis): tpiA (B0BBW0)
- Chlorobaculum parvum (strain DSM 263 / NCIMB 8327) (Chlorobium vibrioforme subsp. thiosulfatophilum): tpiA (B3QPT6)
- Chlorobaculum tepidum (strain ATCC 49652 / DSM 12025 / NBRC 103806 / TLS) (Chlorobium tepidum): tpiA (Q8KCH7)
- Chlorobium chlorochromatii (strain CaD3): tpiA (Q3ATA5)
- Chlorobium luteolum (strain DSM 273 / BCRC 81028 / 2530) (Pelodictyon luteolum): tpiA (Q3B2V8)
- Chlorobium phaeobacteroides (strain BS1): tpiA (B3EPH5)
- Chlorobium phaeobacteroides (strain DSM 266 / SMG 266 / 2430): tpiA (A1BHJ1)
- Chlorobium phaeovibrioides (strain DSM 265 / 1930) (Prosthecochloris vibrioformis (strain DSM 265)): tpiA (A4SFM8)
- Chloroflexus aurantiacus (strain ATCC 29366 / DSM 635 / J-10-fl): tpiA (P96744)
- Chloroherpeton thalassium (strain ATCC 35110 / GB-78): tpiA (B3QV54)
- Chromobacterium violaceum (strain ATCC 12472 / DSM 30191 / JCM 1249 / CCUG 213 / NBRC 12614 / NCIMB 9131 / NCTC 9757 / MK): tpiA (Q7NZI3)
- Chromohalobacter israelensis (strain ATCC BAA-138 / DSM 3043 / CIP 106854 / NCIMB 13768 / 1H11) (Chromohalobacter salexigens): tpiA (Q1QSY6)
- Citrifermentans bemidjiense (strain ATCC BAA-1014 / DSM 16622 / JCM 12645 / Bem) (Geobacter bemidjiensis): tpiA (B5EF41)
- Clostridium acetobutylicum (strain ATCC 824 / DSM 792 / JCM 1419 / IAM 19013 / LMG 5710 / NBRC 13948 / NRRL B-527 / VKM B-1787 / 2291 / W): tpiA (O52633)
- Clostridium beijerinckii (strain ATCC 51743 / NCIMB 8052) (Clostridium acetobutylicum): tpiA (A6LR06)
- Clostridium botulinum (strain ATCC 19397 / Type A): tpiA (A7FQN8)
- Clostridium botulinum (strain Alaska E43 / Type E3): tpiA (B2UY22)
- Clostridium botulinum (strain Eklund 17B / Type B): tpiA (B2TPX3)
- Clostridium botulinum (strain Langeland / NCTC 10281 / Type F): tpiA (A7G9Y1)
- Clostridium botulinum (strain Loch Maree / Type A3): tpiA (B1KTJ6)
- Clostridium botulinum (strain Okra / Type B1): tpiA (B1IDB7)
- Clostridium kluyveri (strain ATCC 8527 / DSM 555 / NBRC 12016 / NCIMB 10680 / K1): tpiA (A5N2N7)
- Clostridium novyi (strain NT): tpiA (A0PYP2)
- Clostridium pasteurianum: tpiA (P81348)
- Clostridium perfringens (strain 13 / Type A): tpiA (Q8XKU1)
- Clostridium perfringens (strain ATCC 13124 / DSM 756 / JCM 1290 / NCIMB 6125 / NCTC 8237 / Type A): tpiA (Q0TQY8)
- Clostridium perfringens (strain SM101 / Type A): tpiA (Q0STD6)
- Clostridium tetani (strain Massachusetts / E88): tpiA (Q898R2)
- Coccidioides immitis (strain RS) (Valley fever fungus): CIMG_07933 (P0CL22)
- Colwellia psychrerythraea (strain 34H / ATCC BAA-681) (Vibrio psychroerythus): tpiA (Q47YJ8)
- Coprinopsis cinerea (strain Okayama-7 / 130 / ATCC MYA-4618 / FGSC 9003) (Inky cap fungus) (Hormographiella aspergillata): TPI (Q12574)
- Coptis japonica (Japanese goldthread): P21820
- Corynebacterium diphtheriae (strain ATCC 700971 / NCTC 13129 / Biotype gravis): tpiA (Q6NH37)
- Corynebacterium efficiens (strain DSM 44549 / YS-314 / AJ 12310 / JCM 11189 / NBRC 100395): tpiA (Q8FT67)
- Corynebacterium glutamicum (strain ATCC 13032 / DSM 20300 / JCM 1318 / BCRC 11384 / CCUG 27702 / LMG 3730 / NBRC 12168 / NCIMB 10025 / NRRL B-2784 / 534): tpiA (P19583)
- Corynebacterium glutamicum (strain R): tpiA (A4QEG0)
- Coxiella burnetii (strain Dugway 5J108-111): tpiA (A9KBK2)
- Coxiella burnetii (strain RSA 331 / Henzerling II): tpiA (A9N8X5)
- Coxiella burnetii (strain RSA 493 / Nine Mile phase I): tpiA (Q83BQ3)
- Culex pipiens (House mosquito): Tpi (P91919)
- Culex tarsalis (Encephalitis mosquito): Tpi (P30741)
- Cupriavidus necator (strain ATCC 17699 / DSM 428 / KCTC 22496 / NCIMB 10442 / H16 / Stanier 337) (Ralstonia eutropha): tpiA (Q0KCT2)
- Cupriavidus pinatubonensis (strain JMP 134 / LMG 1197) (Cupriavidus necator (strain JMP 134)): tpiA (Q473U5)
- Cupriavidus taiwanensis (strain DSM 17343 / BCRC 17206 / CCUG 44338 / CIP 107171 / LMG 19424 / R1) (Ralstonia taiwanensis (strain LMG 19424)): tpiA (B3R3W5)
- Cutibacterium acnes (strain DSM 16379 / KPA171202) (Propionibacterium acnes): tpiA (Q6A9J2)
- Cytophaga hutchinsonii (strain ATCC 33406 / DSM 1761 / CIP 103989 / NBRC 15051 / NCIMB 9469 / D465): tpiA (Q11PZ7)
- Danio rerio (Zebrafish) (Brachydanio rerio): tpi1a (Q1MTI4), tpi1b (Q90XG0)
- Debaryomyces hansenii (strain ATCC 36239 / CBS 767 / BCRC 21394 / JCM 1990 / NBRC 0083 / IGC 2968) (Yeast) (Torulaspora hansenii): TPI1 (Q6BMB8)
- Dechloromonas aromatica (strain RCB): tpiA (Q47HH8)
- Dehalococcoides mccartyi (strain ATCC BAA-2100 / JCM 16839 / KCTC 5957 / BAV1): tpiA (A5FRB6)
- Dehalococcoides mccartyi (strain ATCC BAA-2266 / KCTC 15142 / 195) (Dehalococcoides ethenogenes (strain 195)): tpiA (Q3Z8H2)
- Dehalococcoides mccartyi (strain CBDB1): tpiA (Q3ZXC5)
- Deinococcus geothermalis (strain DSM 11300 / CIP 105573 / AG-3a): tpiA (Q1IZA2)
- Deinococcus radiodurans (strain ATCC 13939 / DSM 20539 / JCM 16871 / CCUG 27074 / LMG 4051 / NBRC 15346 / NCIMB 9279 / VKM B-1422 / R1): tpiA (Q9RUP5)
- Delftia acidovorans (strain DSM 14801 / SPH-1): tpiA (A9BNB6)
- Dichelobacter nodosus (strain VCS1703A): tpiA (A5EUT5)
- Dictyoglomus thermophilum (strain ATCC 35947 / DSM 3960 / H-6-12): tpiA (B5YE97)
- Dictyoglomus turgidum (strain DSM 6724 / Z-1310): tpiA (B8E2R2)
- Dictyostelium discoideum (Social amoeba): tpiA (Q869R8)
- Dinoroseobacter shibae (strain DSM 16493 / NCIMB 14021 / DFL 12): tpiA (A8LPW1)
- Drosophila melanogaster (Fruit fly): Tpi (P29613)
- Drosophila simulans (Fruit fly): Tpi (Q7JNS1)
- Drosophila yakuba (Fruit fly): Tpi (O77458)
- Ectopseudomonas mendocina (strain ymp) (Pseudomonas mendocina): tpiA (A4XYE4)
- Ehrlichia chaffeensis (strain ATCC CRL-10679 / Arkansas): tpiA (Q2GGH7)
- Endomicrobium trichonymphae: tpiA (B1GZW3)
- Entamoeba histolytica (strain ATCC 30459 / HM-1:IMSS / ABRM): TPI (O02611)
- Enterobacter cloacae: tpiA (Q9Z6B9)
- Enterobacter sp. (strain 638): tpiA (A4WG77)
- Enterococcus faecalis (strain ATCC 700802 / V583): tpiA (Q833J0)
- Eremothecium gossypii (strain ATCC 10895 / CBS 109.51 / FGSC 9923 / NRRL Y-1056) (Yeast) (Ashbya gossypii): TPI1 (Q750Y8)
- Erwinia tasmaniensis (strain DSM 17950 / CFBP 7177 / CIP 109463 / NCPPB 4357 / Et1/99): tpiA (B2VF53)
- Escherichia coli (strain ATCC 8739 / DSM 1576 / NBRC 3972 / NCIMB 8545 / WDCM 00012 / Crooks): tpiA (B1IVG0)
- Escherichia coli (strain K12 / DH10B): tpiA (B1XB85)
- Escherichia coli (strain K12): tpiA (P0A858)
- Escherichia coli (strain SE11): tpiA (B6I4R2)
- Escherichia coli (strain SMS-3-5 / SECEC): tpiA (B1LNM2)
- Escherichia coli (strain UTI89 / UPEC): tpiA (Q1R3Z9)
- Escherichia coli O139:H28 (strain E24377A / ETEC): tpiA (A7ZUD3)
- Escherichia coli O157:H7: tpiA (P0A860)
- Escherichia coli O157:H7 (strain EC4115 / EHEC): tpiA (B5YZ57)
- Escherichia coli O17:K52:H18 (strain UMN026 / ExPEC): tpiA (B7NFL6)
- Escherichia coli O1:K1 / APEC: tpiA (A1AI95)
- Escherichia coli O45:K1 (strain S88 / ExPEC): tpiA (B7MI51)
- Escherichia coli O6:H1 (strain CFT073 / ATCC 700928 / UPEC): tpiA (P0A859)
- Escherichia coli O6:K15:H31 (strain 536 / UPEC): tpiA (Q0TAE5)
- Escherichia coli O7:K1 (strain IAI39 / ExPEC): tpiA (B7NU88)
- Escherichia coli O8 (strain IAI1): tpiA (B7M6X0)
- Escherichia coli O9:H4 (strain HS): tpiA (A8A724)
- Escherichia fergusonii (strain ATCC 35469 / DSM 13698 / CCUG 18766 / IAM 14443 / JCM 21226 / LMG 7866 / NBRC 102419 / NCTC 12128 / CDC 0568-73): tpiA (B7LVC6)
- Exiguobacterium artemiae (strain DSM 17290 / CCUG 55495 / CIP 109462 / JCM 13490 / 255-15) (Exiguobacterium sibiricum): tpiA (B1YLE0)
- Finegoldia magna (strain ATCC 29328 / DSM 20472 / WAL 2508) (Peptostreptococcus magnus): tpiA (B0S1G9)
- Flavobacterium johnsoniae (strain ATCC 17061 / DSM 2064 / JCM 8514 / BCRC 14874 / CCUG 350202 / NBRC 14942 / NCIMB 11054 / UW101) (Cytophaga johnsonae): tpiA (A5FE44)
- Flavobacterium psychrophilum (strain ATCC 49511 / DSM 21280 / CIP 103535 / JIP02/86): tpiA (A6GZI2)
- Fragaria ananassa (Strawberry) (Fragaria chiloensis x Fragaria virginiana): TPI (Q9M4S8)
- Francisella philomiragia subsp. philomiragia (strain ATCC 25017 / CCUG 19701 / FSC 153 / O#319-036): tpiA (B0TWU2)
- Francisella tularensis subsp. holarctica (strain FTNF002-00 / FTA): tpiA (A7NEF8)
- Francisella tularensis subsp. holarctica (strain LVS): tpiA (P96763)
- Francisella tularensis subsp. holarctica (strain OSU18): tpiA (Q0BKA0)
- Francisella tularensis subsp. mediasiatica (strain FSC147): tpiA (B2SEZ7)
- Francisella tularensis subsp. novicida (strain ATCC 15482 / CCUG 33449 / U112): tpiA (A0Q8C4)
- Francisella tularensis subsp. tularensis (strain FSC 198): tpiA (Q14JZ0)
- Francisella tularensis subsp. tularensis (strain SCHU S4 / Schu 4): tpiA (Q5NII7)
- Fusobacterium nucleatum subsp. nucleatum (strain ATCC 25586 / DSM 15643 / BCRC 10681 / CIP 101130 / JCM 8532 / KCTC 2640 / LMG 13131 / VPI 4355): tpiA (Q8RDX7)
- Gallus gallus (Chicken): TPI1 (P00940)
- Geobacillus kaustophilus (strain HTA426): tpiA (Q5KVE5)
- Geobacillus stearothermophilus (Bacillus stearothermophilus): tpiA (P00943)
- Geobacillus thermodenitrificans (strain NG80-2): tpiA (A4ISP6)
- Geobacter metallireducens (strain ATCC 53774 / DSM 7210 / GS-15): tpiA (Q39U97)
- Geotalea uraniireducens (strain Rf4) (Geobacter uraniireducens): tpiA (A5G381)
- Giardia intestinalis (Giardia lamblia): P36186, P36187
- Gloeobacter violaceus (strain ATCC 29082 / PCC 7421): tpiA (Q7NLT1)
- Gloeothece citriformis (strain PCC 7424) (Cyanothece sp. (strain PCC 7424)): tpiA (B7KL10)
- Gluconacetobacter diazotrophicus (strain ATCC 49037 / DSM 5601 / CCUG 37298 / CIP 103539 / LMG 7603 / PAl5): tpiA (A9HJ86)
- Gorilla gorilla gorilla (Western lowland gorilla): TPI1 (Q2QD07)
- Gracilaria gracilis (Red alga): TPI1 (P48492)
- Granulibacter bethesdensis (strain ATCC BAA-1260 / CGDNIH1): tpiA (Q0BTX8)
- Haemophilus ducreyi (strain 35000HP / ATCC 700724): tpiA (Q7VN27)
- Haemophilus influenzae (strain 86-028NP): tpiA (Q4QMN8)
- Haemophilus influenzae (strain ATCC 51907 / DSM 11121 / KW20 / Rd): tpiA (P43727)
- Haemophilus influenzae (strain PittEE): tpiA (A5UE39)
- Haemophilus influenzae (strain PittGG): tpiA (A5UHG7)
- Hahella chejuensis (strain KCTC 2396): tpiA (Q2SML7)
- Halalkalibacterium halodurans (strain ATCC BAA-125 / DSM 18197 / FERM 7344 / JCM 9153 / C-125) (Bacillus halodurans): tpiA (Q9K715)
- Haloarcula marismortui (strain ATCC 43049 / DSM 3752 / JCM 8966 / VKM B-1809) (Halobacterium marismortui): tpiA (Q5V4J7)
- Halobacterium salinarum (strain ATCC 700922 / JCM 11081 / NRC-1) (Halobacterium halobium): tpiA (Q9HQS4)
- Halorhodospira halophila (strain DSM 244 / SL1) (Ectothiorhodospira halophila (strain DSM 244 / SL1)): tpiA (A1WXW9)
- Helicobacter acinonychis (strain Sheeba): tpiA (Q17YR0)
- Helicobacter hepaticus (strain ATCC 51449 / 3B1): tpiA (Q7VGK6)
- Helicobacter pylori (strain ATCC 700392 / 26695) (Campylobacter pylori): tpiA (P56076)
- Helicobacter pylori (strain DSM 105292 / G27): tpiA (B5Z9W5)
- Helicobacter pylori (strain HPAG1): tpiA (Q1CUW7)
- Helicobacter pylori (strain J99 / ATCC 700824) (Campylobacter pylori J99): tpiA (Q9ZMN8)
- Helicobacter pylori (strain P12): tpiA (B6JPU4)
- Helicobacter pylori (strain Shi470): tpiA (B2US24)
- Heliothis virescens (Tobacco budworm moth): Tpi (P55275)
- Herminiimonas arsenicoxydans: tpiA (A4G646)
- Herpetosiphon aurantiacus (strain ATCC 23779 / DSM 785 / 114-95): tpiA (A9AUN9)
- Histophilus somni (strain 129Pt) (Haemophilus somnus): tpiA (Q0I591)
- Histophilus somni (strain 2336) (Haemophilus somnus): tpiA (B0URI5)
- Homo sapiens (Human): TPI1 (P60174)
- Hordeum vulgare (Barley): P34937
- Hydrogenovibrio crunogenus (strain DSM 25203 / XCL-2) (Thiomicrospira crunogena): tpiA (Q31HG2)
- Hyphomonas neptunium (strain ATCC 15444): tpiA (Q0C197)
- Idiomarina loihiensis (strain ATCC BAA-735 / DSM 15497 / L2-TR): tpiA (Q5R0R3)
- Jannaschia sp. (strain CCS1): tpiA (Q28RL2)
- Janthinobacterium sp. (strain Marseille) (Minibacterium massiliensis): tpiA (A6SY03)
- Kineococcus radiotolerans (strain ATCC BAA-149 / DSM 14245 / SRS30216): tpiA (A6WC54)
- Klebsiella pneumoniae: tpiA (Q7X222)
- Kluyveromyces lactis (strain ATCC 8585 / CBS 2359 / DSM 70799 / NBRC 1267 / NRRL Y-1140 / WM37) (Yeast) (Candida sphaerica): TPI1 (Q6CJG5)
- Kluyveromyces marxianus (Yeast) (Candida kefyr): TPI1 (Q70JN8)
- Lachnoclostridium phytofermentans (strain ATCC 700394 / DSM 18823 / ISDg) (Clostridium phytofermentans): tpiA (A9KPF8)
- Lacticaseibacillus casei (strain BL23) (Lactobacillus casei): tpiA (B3WCW6)
- Lacticaseibacillus paracasei (strain ATCC 334 / BCRC 17002 / CCUG 31169 / CIP 107868 / KCTC 3260 / NRRL B-441) (Lactobacillus paracasei): tpiA (Q03AK5)
- Lactiplantibacillus plantarum (strain ATCC BAA-793 / NCIMB 8826 / WCFS1) (Lactobacillus plantarum): tpiA (Q88YH4)
- Lactobacillus acidophilus (strain ATCC 700396 / NCK56 / N2 / NCFM): tpiA (Q5FL49)
- Lactobacillus delbrueckii subsp. bulgaricus: tpiA (O32757)
- Lactobacillus delbrueckii subsp. bulgaricus (strain ATCC 11842 / DSM 20081 / BCRC 10696 / JCM 1002 / NBRC 13953 / NCIMB 11778 / NCTC 12712 / WDCM 00102 / Lb 14): tpiA (Q1GB25)
- Lactobacillus delbrueckii subsp. bulgaricus (strain ATCC BAA-365 / Lb-18): tpiA (Q04BH0)
- Lactobacillus delbrueckii subsp. lactis: tpiA (Q93GB7)
- Lactobacillus gasseri (strain ATCC 33323 / DSM 20243 / BCRC 14619 / CIP 102991 / JCM 1131 / KCTC 3163 / NCIMB 11718 / NCTC 13722 / AM63): tpiA (Q042F3)
- Lactobacillus helveticus (strain DPC 4571): tpiA (A8YUE4)
- Lactobacillus johnsonii (strain CNCM I-12250 / La1 / NCC 533): tpiA (Q74K79)
- Lactococcus lactis subsp. cremoris (strain MG1363): tpiA (A2RL40)
- Lactococcus lactis subsp. cremoris (strain SK11): tpiA (Q02Z48)
- Lactococcus lactis subsp. lactis (strain IL1403) (Streptococcus lactis): tpiA (P50918)
- Lactuca sativa (Garden lettuce): P48493
- Latilactobacillus sakei subsp. sakei (strain 23K) (Lactobacillus sakei subsp. sakei): tpiA (Q38Y19)
- Latimeria chalumnae (Coelacanth): P00941
- Lawsonia intracellularis (strain PHE/MN1-00): tpiA (Q1MP91)
- Legionella pneumophila (strain Corby): tpiA (A5IHW5)
- Legionella pneumophila (strain Lens): tpiA (Q5WT18)
- Legionella pneumophila (strain Paris): tpiA (Q5X1A5)
- Legionella pneumophila subsp. pneumophila (strain Philadelphia 1 / ATCC 33152 / DSM 7513): tpiA (Q5ZRT6)
- Leifsonia xyli subsp. xyli (strain CTCB07): tpiA (Q6AF43)
- Leishmania mexicana: P48499
- Leptospira biflexa serovar Patoc (strain Patoc 1 / ATCC 23582 / Paris): tpiA (B0SSU4)
- Leptospira biflexa serovar Patoc (strain Patoc 1 / Ames): tpiA (B0SB22)
- Leptospira borgpetersenii serovar Hardjo-bovis (strain JB197): tpiA (Q04TF0)
- Leptospira borgpetersenii serovar Hardjo-bovis (strain L550): tpiA (Q052H8)
- Leptospira interrogans serogroup Icterohaemorrhagiae serovar Lai (strain 56601): tpiA (Q8F5I5)
- Leptospira interrogans serogroup Icterohaemorrhagiae serovar copenhageni (strain Fiocruz L1-130): tpiA (Q72QL9)
- Levilactobacillus brevis (strain ATCC 367 / BCRC 12310 / CIP 105137 / JCM 1170 / LMG 11437 / NCIMB 947 / NCTC 947) (Lactobacillus brevis): tpiA (Q03SL6)
- Ligilactobacillus salivarius (strain UCC118) (Lactobacillus salivarius): tpiA (Q1WSX9)
- Listeria innocua serovar 6a (strain ATCC BAA-680 / CLIP 11262): tpiA1 (Q928I1), tpi-2 (Q92EU4)
- Listeria monocytogenes serotype 4b (strain F2365): tpiA1 (Q71WW9), tpiA2 (Q723V9)
- Listeria monocytogenes serovar 1/2a (strain ATCC BAA-679 / EGD-e): tpiA1 (Q8Y4I3), tpiA2 (Q8YA20)
- Lysinibacillus sphaericus (strain C3-41): tpiA (B1HVS2)
- Macaca fascicularis (Crab-eating macaque) (Cynomolgus monkey): TPI1 (Q60HC9)
- Macaca mulatta (Rhesus macaque): TPI1 (P15426)
- Magnetococcus marinus (strain ATCC BAA-1437 / JCM 17883 / MC-1): tpiA (A0L8V0)
- Malacoplasma penetrans (strain HF-2) (Mycoplasma penetrans): tpiA (Q8EW34)
- Marinobacter nauticus (strain ATCC 700491 / DSM 11845 / VT8) (Marinobacter aquaeolei): tpiA (A1U604)
- Mesocricetus auratus (Golden hamster): TPI1 (P86216)
- Mesomycoplasma flocculare (Mycoplasma flocculare): tpiA (P48779)
- Mesomycoplasma hyopneumoniae (Mycoplasma hyopneumoniae): tpiA (P0C0J5)
- Mesomycoplasma hyopneumoniae (strain 232) (Mycoplasma hyopneumoniae): tpiA (P0C0J6)

This is EC 5.3.1.1, triose-phosphate isomerase.
Other names: phosphotriose isomerase; triosephosphate isomerase; triosephosphate mutase; triose phosphoisomerase
Class: Isomerases (EC 5.-.-.-) > Intramolecular oxidoreductases (EC 5.3.-.-) > Interconverting aldoses and ketoses (EC 5.3.1.-) (part 1 of 2)
